Reaction: NAD+ + H2O + Glyceraldehyde <-> NADH + H+ + Glycerate (SABIO-RK)
MetaNetX Reaction: MNXR133059

Bos taurus: aldehyde dehydrogenase (NAD+) (EC 1.2.1.3).
  - Glyceraldehyde + NAD+ + H2O => H+ + Glycerate + NADH; rate law Michaelis-Menten; kcat/Km(Glyceraldehyde) 3310 M^-1 s^-1, Vmax 1.133e-05 mol s^-1 g^-1, Km(Glyceraldehyde) 0.00039 M, kcat 1.29 s^-1, concentration(Glyceraldehyde) 0 to 0.01 M
Escherichia coli: aminobutyraldehyde dehydrogenase (EC 1.2.1.19), patD (P77674). Source: Crystal structure and kinetics identify Escherichia coli YdcW gene product as a medium-chain aldehyde dehydrogenase (PMID 15381418).
  - Glyceraldehyde + NAD+ + H2O => NADH + H+ + Glycerate; recombinant; pH 7.7, 22 °C; Vmax 0.4667 ± 0.1167 s^-1, concentration(unknown compound) 5e-07 to 1e-06 M, concentration(Glyceraldehyde) 0 to 0.1 M, concentration(NAD+) 0.0005 M, Vmax/Km(Glyceraldehyde) 10 M^-1 s^-1, Km(Glyceraldehyde) 0.048 ± 0.018 M
Homo sapiens: aldehyde dehydrogenase (NAD+) (EC 1.2.1.3).
  - NAD+ + Glyceraldehyde + H2O => Glycerate + H+ + NADH; rate law Random Bi Bi; pH 9.5, 22 °C; Kd(NAD+) 0.0002 ± 6e-05 M, Km(Glyceraldehyde) 0.00042 ± 4e-05 M, Km(NAD+) 0.00052 ± 6e-05 M, Vmax 1.667e-05 to 2.167e-05 katal g^-1
  - NAD+ + Glyceraldehyde + H2O => Glycerate + H+ + NADH; rate law Random Bi Bi; pH 9.5, 22 °C; Km(Glyceraldehyde) 0.00042 ± 4e-05 M, Km(NAD+) 0.00052 ± 6e-05 M, Kd(Glyceraldehyde) 0.00017 ± 5e-05 M, Vmax 1.667e-05 to 2.167e-05 katal g^-1
  - NAD+ + H2O + Glyceraldehyde => NADH + H+ + Glycerate; rate law Competitive inhibition; pH 9.5, 22 °C; Km(NAD+) 0.00052 ± 6e-05 M, Vmax 1.667e-05 to 2.167e-05 katal g^-1, Ki(thio-NAD+) 1.2e-05 ± 8e-07 M
  - Glyceraldehyde + NAD+ + H2O => Glycerate + H+ + NADH; rate law Noncompetitive inhibition; pH 9.5, 22 °C; Km(Glyceraldehyde) 0.00042 ± 4e-05 M, Ki(thio-NAD+) 5.9e-05 ± 1.2e-05 M, Vmax 1.667e-05 to 2.167e-05 katal g^-1, Ki(thio-NAD+) 0.00018 ± 2.6e-05 M
  - Glyceraldehyde + H2O + NAD+ => H+ + NADH + Glycerate; rate law Competitive inhibition; pH 9.5, 22 °C; Ki(N'-Methylnicotinamide) 0.0093 ± 0.00098 M, Km(NAD+) 0.00052 ± 6e-05 M, Vmax 1.667e-05 to 2.167e-05 katal g^-1
  - NAD+ + Glyceraldehyde + H2O => NADH + H+ + Glycerate; rate law Noncompetitive inhibition; pH 9.5, 22 °C; Vmax 1.667e-05 to 2.167e-05 katal g^-1, Ki(N'-Methylnicotinamide) 0.0011 ± 0.0002 M, Ki(N'-Methylnicotinamide) 0.042 ± 0.0011 M, Km(Glyceraldehyde) 0.00042 ± 4e-05 M, concentration(NAD+) 0.002 M
  - NAD+ + H2O + Glyceraldehyde => H+ + NADH + Glycerate; rate law Competitive inhibition; pH 9.5, 22 °C; Vmax 1.667e-05 to 2.167e-05 katal g^-1, Ki(Adenine) 0.0019 ± 0.00016 M, Km(NAD+) 0.00052 ± 6e-05 M
  - Glyceraldehyde + NAD+ + H2O => Glycerate + NADH + H+; rate law Uncompetitive inhibition; pH 9.5, 22 °C; Vmax 1.667e-05 to 2.167e-05 katal g^-1, Ki(Adenine) 0.0077 ± 0.00036 M, Km(Glyceraldehyde) 0.00042 ± 4e-05 M
  - NAD+ + Glyceraldehyde + H2O => NADH + H+ + Glycerate; rate law Competitive inhibition; pH 9.5, 22 °C; Km(NAD+) 0.00052 ± 6e-05 M, Vmax 1.667e-05 to 2.167e-05 katal g^-1, Ki(Adenosine) 0.00058 ± 6e-05 M
  - NAD+ + H2O + Glyceraldehyde => H+ + NADH + Glycerate; rate law Uncompetitive inhibition; pH 9.5, 22 °C; Ki(Adenosine) 0.0022 ± 0.00012 M, Km(Glyceraldehyde) 0.00042 ± 4e-05 M, concentration(NAD+) 0.002 M, Vmax 1.667e-05 to 2.167e-05 katal g^-1
  - NAD+ + Glyceraldehyde + H2O => Glycerate + H+ + NADH; rate law Competitive product inhibition; pH 9.5, 22 °C; Ki(NADH) 0.00013 ± 2.5e-05 M, Vmax 1.667e-05 to 2.167e-05 katal g^-1, Km(NAD+) 0.00052 ± 6e-05 M
  - Glyceraldehyde + NAD+ + H2O => NADH + H+ + Glycerate; rate law Noncompetitive product inhibition; pH 9.5, 22 °C; Ki(NADH) 0.00018 ± 6.2e-05 M, Km(Glyceraldehyde) 0.00042 ± 4e-05 M, Vmax 1.667e-05 to 2.167e-05 katal g^-1, Ki(NADH) 0.0001 ± 3.2e-05 M
  - H2O + NAD+ + Glyceraldehyde => NADH + H+ + Glycerate; rate law Competitive inhibition; pH 9.5, 22 °C; Ki(Chloral hydrate) 4.3e-06 ± 3e-07 M, Vmax 1.667e-05 to 2.167e-05 katal g^-1, concentration(NAD+) 0.0025 M, concentration(Glyceraldehyde) 0 to 0.002 M, concentration(Chloral hydrate) 0 to 5e-05 M, Km(Glyceraldehyde) 0.00042 ± 4e-05 M
  - Glyceraldehyde + H2O + NAD+ => H+ + NADH + Glycerate; rate law Noncompetitive inhibition; pH 9.5, 22 °C; Ki(Chloral hydrate) 2.3e-05 ± 3e-06 M, concentration(NAD+) 0 to 0.002 M, concentration(Glyceraldehyde) 0.0006 M, Ki(Chloral hydrate) 3.2e-05 ± 1.2e-05 M, Vmax 1.667e-05 to 2.167e-05 katal g^-1, concentration(Chloral hydrate) 0 to 3e-05 M, Km(NAD+) 0.00052 ± 6e-05 M
Homo sapiens: aldehyde dehydrogenase (NAD+) (EC 1.2.1.3). Source: Purification and partial characterization of Aldehyde Dehydrogenase from human Erythrocytes (PMID 224930).
  - Glyceraldehyde + NAD+ + H2O => Glycerate + H+ + NADH; tissue erythrocyte; pH 7.4, 22 °C; concentration(NAD+) 0.001 M, Vmax 2.385e-06 mol s^-1 g^-1, Km(Glyceraldehyde) 0.000205 M
Homo sapiens: aldehyde dehydrogenase (NAD+) (EC 1.2.1.3), ALDH7A1 (P49419). Source: Aldehyde dehydrogenase 7A1 (ALDH7A1) is a novel enzyme involved in cellular defense against hyperosmotic stress (PMID 20207735).
  - H2O + Glyceraldehyde + NAD+ => Glycerate + NADH + H+; rate law Michaelis-Menten; recombinant; pH 8, 25 °C; concentration(NAD+) 0.001 M, Vmax 2.9e-06 ± 2.583e-07 mol s^-1 g^-1, Km(Glyceraldehyde) 0.007374 ± 0.0001172 M, Vmax/Km(Glyceraldehyde) 0.0003333 l g^-1 s^-1
Rattus norvegicus: aldehyde dehydrogenase (NAD+) (EC 1.2.1.3).
  - H2O + Glyceraldehyde + NAD+ => Glycerate + NADH + H+; rate law Mixed inhibition; pH 9, 30 °C; Ki(alpha-Cyanocinnamate) 0.000232 ± 2.3e-05 M, concentration(alpha-Cyanocinnamate) 0 to 0.0005 M, Vmax 5.633e-05 ± 1.833e-06 mol s^-1 g^-1, concentration(unknown compound) 4.017e-08 katal, Km(Glyceraldehyde) 0.000185 ± 1.9e-05 M, Ki(alpha-Cyanocinnamate) 0.001703 ± 0.001819 M, concentration(NAD+) 0.001 M, concentration(Glyceraldehyde) 5e-05 to 0.002 M
  - H2O + Glyceraldehyde + NAD+ => Glycerate + NADH + H+; rate law Uncompetitive inhibition; pH 9, 30 °C; Ki(Phenylpyruvate) 0.00128 ± 6e-05 M, concentration(NAD+) 0.001 M, concentration(unknown compound) 4.017e-08 katal
Rattus norvegicus: aldehyde dehydrogenase (NAD+) (EC 1.2.1.3), Aldh2 (P11884). Source: Purification of aldehyde dehydrogenase from rat liver mitochondria by alpha-cyanocinnamate affinity chromatography (PMID 2719636).
  - NAD+ + Glyceraldehyde + H2O => H+ + Glycerate + NADH; tissue liver; inhibited by alpha-Cyanocinnamate; rate law Uncompetitive inhibition; pH 9, 30 °C; concentration(NAD+) 0.001 M, Km(Glyceraldehyde) 0.000196 ± 1.7e-05 M, concentration(unknown compound) 4.017e-08 katal, concentration(alpha-Cyanocinnamate) 0 to 0.0005 M, Ki(alpha-Cyanocinnamate) 0.000219 ± 1.6e-05 M, concentration(Glyceraldehyde) 5e-05 to 0.002 M, Vmax 5.7e-05 ± 1.667e-06 mol s^-1 g^-1
Saccharomyces cerevisiae: aldehyde dehydrogenase [NAD(P)+] (EC 1.2.1.5).
  - H2O + Glyceraldehyde + NAD+ => Glycerate + NADH + H+; pH 8, 25 °C; concentration(K+) 0.2 M, Km(Glyceraldehyde) 0.0001 M, concentration(NAD+) 0.001 M